diethylphosphate degradation

Source: MetaCyc pathway diagram

Processes:
1. H2O + diethylphosphate => ethylphosphate + H+ + ethanol
   catalysed by: PdeA (needs or is activated by Mg2+)
2. ethylphosphate + H2O => phosphate + ethanol

Identifier: PWY-5491
